Caption: Examples of SVM models represented in two dimensions using nearest neighbors. Red dots represent drugs annotated to the term, while blue dots represent the opposite; black dots represent drugs for which no annotations were found in ChEMBL or CTRPv2 (unlabeled drugs). (a) Representation of the SVM model of regulation of ERK1 and ERK2 cascade. CP-724,714, MET kinase inhibitor, PD 153035 and WZ4002 are unlabeled drugs. (b) Representation of the SVM model of intrinsic apoptotic signaling pathway in response to endoplasmic reticulum stress. ABT-737, apidicin and camptothecin are unlabeled drugs. (c) Representation of the SVM model of spindle organization. Thapsigargin, triptolide, SB-743921 and GW84368X are unlabeled drugs.
Paper: Discovering the mechanism of action of drugs with a sparse explainable network. Katyna Sada Del Real, et al. eBioMedicine. 2023 Sep;95:104767. PMC10474372, F10
Pathway figure: Discovering the mechanism of action of drugs with a sparse explainable network
